Possible Homo sapiens genes, matched automatically to the figure's text: BCL2, PPARGC1A, CD36, PRDX2, PRRX2, NFE2L2, PDGFA, PDGFB, PDGFC, PDGFD, NFKB1, MAPK3, MAPK1, PTGS2

Caption: Pathway mapping of PPARγ-related redox processes. A network consisting of the top 500 nodes was constructed with MetaCore pathway analysis. The network was filtered for genes in heart and lung tissue and the following gene ontology processes: oxidation/reduction, cellular responses to oxidative stress, response to superoxide, response to hydrogen peroxide. Dark edges represent the tracing of the resulting subnetwork. The identity of central hubs was determined by visual inspection and annotation. Signaling nodes designated by * are downregulated by PPARγ, whereas those without * are upregulated by PPARγ. Each edge represents one regulatory connection. Bcl-2, B cell lymphoma-2; ERK, extracellular signal-regulated kinase.
Paper: Redox Biology of Peroxisome Proliferator-Activated Receptor-γ in Pulmonary Hypertension. Victor Tseng, et al. Antioxid Redox Signal. 2019 Oct 20;31(12):874-897. PMC6751396, F5
Pathway figure: Redox Biology of Peroxisome Proliferator-Activated ReceptorG in Pulmonary Hypertension
